# hsa-miR-4280

Organism: Mus musculus
Source: miRTarBase
Content: experimentally tested microRNA to target interactions; genes are those of the organism named

Weak evidence from HITS-CLIP聽, PMID 24038734 (1):
- Map1b (microtubule-associated protein 1B)
